Galm (MGI:MGI:2442420)
GO-CAM causal activity model. Organism: Mus musculus.

Annotated activities:
- Galm has aldose 1-epimerase activity [sequence orthology: GO_REF:0000008]
- Galm acts causally upstream of or within carbohydrate metabolic process [sequence orthology: GO_REF:0000008]
- Galm has not protein homodimerization activity [sequence orthology: GO_REF:0000008]